FEN1+PCNA
Organism: Homo sapiens
Identifier: complex of P12004_P39748

Regulation collected from pathway and interaction resources:
1. Signalling regulators without a cited paper, each activates FEN1+PCNA: RFC1+RFC2+RFC3+RFC4+RFC5 [KEGG-MEDICUS]

Intercellular roles and location: intracellular